Organism: Kocuria rhizophila (strain ATCC 9341 / DSM 348 / NBRC 103217 / DC2201)

Sub-pathway: dimethylallyl diphosphate from isopentenyl diphosphate
Step 1 of 1: Isopentenyl-diphosphate Delta-isomerase, gene idi (KRH_03040), UniProt B2GFH1, EC 5.3.3.2
  isopentenyl diphosphate = dimethylallyl diphosphate [RHEA:23284]
  Cofactors: Mg(2+), Mn(2+)
  Location: Cytoplasm
  Function: Catalyzes the 1,3-allylic rearrangement of the homoallylic substrate isopentenyl (IPP) to its highly electrophilic allylic isomer, dimethylallyl diphosphate (DMAPP).
  Evidence for the pathway: by sequence model

Pathway: dimethylallyl diphosphate biosynthesis (isoprenoid biosynthesis) in Kocuria rhizophila (strain ATCC 9341 / DSM 348 / NBRC 103217 / DC2201).
